Model showing mechanism by which angiotensin II type 2 receptor (AT2R) inhibits the activity of the caveolin-1 (CAV1)/ Ras-related protein 5A (Rab5)/Ras-related C3 botulinum toxin substrate 1 (Rac1) pathway
AT2 Receptor Mediated Activation of the Tyrosine Phosphatase PTP1B Blocks Caveolin-1 Enhanced Migration, Invasion and Metastasis of Cancer Cells. Samuel Martínez-Meza, et al. Cancers (Basel). 2019 Sep;11(9):1299. PMC6770525, Figure 6

Model showing mechanism by which angiotensin II type 2 receptor (AT2R) inhibits the activity of the caveolin-1 (CAV1)/ Ras-related protein 5A (Rab5)/Ras-related C3 botulinum toxin substrate 1 (Rac1) pathway. CAV1 phosphorylated on tyrosine-14 (Y14) promotes Rab5 and then Rac-1 activation to increase migration, invasion, and metastasis. Non-receptor protein tyrosine phosphatase 1B (PTP1B) is a phosphatase that is part of a multiprotein complex with CAV1 and dephosphorylates CAV1 at Y14. Activation of AT2R with the agonist CGP42112 stimulates PTP1B activity and dephosphorylates CAV1, which in turn shuts down the CAV1/Rab5/Rac-1 signaling pathway, thereby effectively inhibiting CAV1-enhanced migration, invasion, and metastasis.

Text mining of the figure suggests these Homo sapiens genes: RAC1, RAB5A, CAV1, PTPN1
